Organism: Metarhizium robertsii (strain ARSEF 23 / ATCC MYA-3075) (Metarhizium anisopliae (strain ARSEF 23))

Member: Nonribosomal peptide synthetase dtxS1, gene dtxS1, UniProt E9FCP4, EC 6.3.2.-
  Function: Nonribosomal peptide synthetase; part of the gene cluster that mediates the biosynthesis of destruxins, insecticidal cyclic hexadepsipeptides which induce flaccid paralysis and visceral muscle contraction in insects through targeting the calcium channels and vacuolar-type ATPases (PubMed:22232661, PubMed:22367459). The aldo-keto reductase dtxS3 converts alpha-ketoisocaproic acid from deaminated leucine into alpha-hydroxyisocaproic acid (HIC), which is the first substrate for destruxin assembly by dtxS1 (PubMed:22232661). L-aspartate decarboxylase dtxS4 converts aspartic acid into beta-alanine, the last substrate for the destruxin assembly line performed by dtxS1 (PubMed:22232661). The nonribosomal peptide synthetase dtxS1 synthesizes destruxins B and B2, whereas the cytochrome P450 monooxygenase dtxS2 is required to convert destruxin B into other destruxin derivatives, including destructins C, D, A and E (PubMed:22232661). Destruxin E-diol (ED) is further produced in a non-enzymatic manner from destruxin E (PubMed:22232661). Destruxins play an important role in virulence and escape from insect host immune defenses (PubMed:22232661).
  Evidence for the pathway: experimental (PMID:22232661)
Member: Cytochrome P450 monooxygenase dtxS2, gene dtxS2, UniProt E9FCP5
  Cofactors: heme
  Location: Membrane; Multi-pass membrane protein
  Function: Cytochrome P450 monooxygenase; part of the gene cluster that mediates the biosynthesis of destruxins, insecticidal cyclic hexadepsipeptides which induce flaccid paralysis and visceral muscle contraction in insects through targeting the calcium channels and vacuolar-type ATPases (PubMed:22232661). The aldo-keto reductase dtxS3 converts alpha-ketoisocaproic acid from deaminated leucine into alpha-hydroxyisocaproic acid (HIC), which is the first substrate for destruxin assembly by dtxS1 (PubMed:22232661). L-aspartate decarboxylase dtxS4 converts aspartic acid into beta-alanine, the last substrate for the destruxin assembly line performed by dtxS1 (PubMed:22232661). The nonribosomal peptide synthetase dtxS1 synthesizes destruxins B and B2, whereas the cytochrome P450 monooxygenase dtxS2 is required to convert destruxin B into other destruxin derivatives, including destructins C, D, A and E (PubMed:22232661). Destruxin E-diol (ED) is further produced in a non-enzymatic manner from destruxin E (PubMed:22232661). Destruxins play an important role in virulence and escape from insect host immune defenses (PubMed:22232661).
  Evidence for the pathway: experimental (PMID:22232661)
Member: Aldo-keto reductase dtxS3, gene dtxS3, UniProt E9FCP6, EC 1.1.1.-
  Function: Aldo-keto reductase; part of the gene cluster that mediates the biosynthesis of destruxins, insecticidal cyclic hexadepsipeptides which induce flaccid paralysis and visceral muscle contraction in insects through targeting the calcium channels and vacuolar-type ATPases (PubMed:22232661). The aldo-keto reductase dtxS3 converts alpha-ketoisocaproic acid from deaminated leucine into alpha-hydroxyisocaproic acid (HIC), which is the first substrate for destruxin assembly by dtxS1 (PubMed:22232661). L-aspartate decarboxylase dtxS4 converts aspartic acid into beta-alanine, the last substrate for the destruxin assembly line performed by dtxS1 (PubMed:22232661). The nonribosomal peptide synthetase dtxS1 synthesizes destruxins B and B2, whereas the cytochrome P450 monooxygenase dtxS2 is required to convert destruxin B into other destruxin derivatives, including destructins C, D, A and E (PubMed:22232661). Destruxin E-diol (ED) is further produced in a non-enzymatic manner from destruxin E (PubMed:22232661). Destruxins play an important role in virulence and escape from insect host immune defenses (PubMed:22232661).
  Evidence for the pathway: experimental (PMID:22232661)
Member: L-aspartate decarboxylase dtxS4, gene dtxS4, UniProt E9FCP7, EC 4.1.1.11
  L-aspartate + H(+) = beta-alanine + CO2 [RHEA:19497] PMID:22232661
  Cofactors: pyridoxal 5'-phosphate
  Evidence for the pathway: experimental (PMID:22232661)

Pathway: Secondary metabolite biosynthesis in Metarhizium robertsii (strain ARSEF 23 / ATCC MYA-3075) (Metarhizium anisopliae (strain ARSEF 23)).
